Reaction: adenosine 3',5'-bisphosphate + Protein L-tyrosine sulfate = 3'-phosphoadenylyl sulfate + L-tyrosine
Not balanced or not checked.
Compounds:
- adenosine 3',5'-bisphosphate (MNXM1103458; chebi:58343), C10H11N5O10P2, charge -4, SMILES NC1=NC=NC2=C1N=CN2[C@@H]1O[C@H](COP(=O)([O-])[O-])[C@@H](OP(=O)([O-])[O-])[C@H]1O
- Protein L-tyrosine sulfate (MNXM149168; biggM:tyr_Lso4)
- 3'-phosphoadenylyl sulfate (MNXM1104555; chebi:58339), C10H11N5O13P2S, charge -4, SMILES NC1=NC=NC2=C1N=CN2[C@@H]1O[C@H](COP(=O)([O-])OS(=O)(=O)[O-])[C@@H](OP(=O)([O-])[O-])[C@H]1O
- L-tyrosine (MNXM76; chebi:58315), C9H11NO3, charge 0, SMILES [NH3+][C@@H](CC1=CC=C(O)C=C1)C(=O)[O-]

The same reaction in each source database:
- BiGG: Adenosine 3',5'-bisphosphate + Protein L-tyrosine sulfate = 3'-Phosphoadenylyl sulfate + L-Tyrosine
- ModelSEED: 3-phosphoadenylylsulfate + L-Tyrosine = Adenosine 3-5-bisphosphate + Protein L-tyrosine sulfate

Names: 3'-Phosphoadenylylsulfate:protein-tyrosine O-sulfotransferase; R_PAPSTYRST

Source identifiers: BiGG PAPSTYRST, ModelSEED rxn35445
MetaNetX MNXR188615
